Acetyl-CoA biosynthesis in Lawsonia intracellularis (strain PHE/MN1-00)

Class: Metabolic intermediate biosynthesis

Sub-pathway: acetyl-CoA from acetate
Step 1 of 2: Acetate kinase, gene ackA (LI0280), UniProt Q1MRP0, EC 2.7.2.1
  acetate + ATP = acetyl phosphate + ADP [RHEA:11352]
  Cofactors: Mg(2+), Mn(2+)
  Location: Cytoplasm
  Function: Catalyzes the formation of acetyl phosphate from acetate and ATP. Can also catalyze the reverse reaction.
  Evidence for the pathway: by sequence model
